Curated chemical-gene interactions, Comparative Toxicogenomics Database
Organism: Mus musculus

The compound binds to protein:
- Drd2 (PMID 10432116)

Interactions in context:
- BP 897 inhibits the reaction [the compound binds to DRD2 protein] (PMID 10432116)

Compound: N-n-propylnorapomorphine (MeSH C009074)
